Causal activity model. Organism: Mus musculus, Vertebrata, Lactobacillus delbrueckii subsp. bulgaricus ATCC 11842 = JCM 1002.

1. hormone activity, enabled by Reg3g [direct assay, mutant phenotype: PMID 36240758]
   input: Extl3 [PMID 22727489]
   occurs in: extracellular region (part of small intestine) [PMID 36240758]
   part of: response to symbiotic bacterium (part of positive regulation of detection of glucose) [PMID 36240758]
   small-molecule activator (+): (R)-lactate
   directly positively regulates (+) step 2 (Extl3 protein-hormone receptor activity) [curator inference from authoritative source: PMID 36240758]
2. protein-hormone receptor activity, enabled by Extl3 [mutant phenotype: PMID 36240758]
   occurs in: membrane (part of pancreas) [GO_REF:0000096, MGI:MGI:4417868]
   part of: positive regulation of detection of glucose [PMID 36240758]
3. D-lactate dehydrogenase (NAD+) activity, enabled by ldhA [direct assay: PMID 36240758]
   pyruvate => (R)-lactate [PMID 36240758]
   part of: lactate metabolic process [PMID 36240758]

Gene products: Extl3, Reg3g, ldhA

Model: Gut Microbiota lactate metabolism: Improvement of glucose tolerance by induction of REG3G. (Mouse-Lactobacillus)